Possible Homo sapiens genes, matched automatically to the figure's text: DUOX2, REG3G, CXCL1, CCL20, APC

Caption: Model for the integration of the DUOX2 system into the intestinal epithelial defense response. (A) Epithelial contacting microbes (e.g., SFB) induce DUOX2 by an IL-22-independent pathway at homeostasis. DUOX2 activity triggers an anti-oxidative response (kat) in mucosa-adherent SFB but does not prevent their colonization. (B) Lack of DUOX2 activity leads to increased uptake of bacterial material (e.g., SFB, Proteobacteria). Expression of compensatory host defense systems resulting in a proinflammatory milieu. (C) Lack of IL-22 dependent mucosal defense leads to mucosal dysbiosis and compensatory induction of DUOX2. (D) In IBD-associated mucosal dysbiosis, increased epithelial contact with and uptake of indigenous pathobionts triggers a compensatory DUOX2 response before the onset of clinical inflammation. Sensing of bacterial factors by antigen-presenting cells (APC) activates the IL-23/IL-22 cascade for secretion of antimicrobial effectors and further enhancement of DUOX2 expression.
Paper: Increased Expression of DUOX2 is an Epithelial Response to Mucosal Dysbiosis Required for Immune Homeostasis in Mouse Intestine. Helmut Grasberger, et al. Gastroenterology. ;149(7):1849-1859. PMC4663159, F7
Pathway figure: The integration of the DUOX2 system into the intestinal epithelial defense response
